Pathway figure: Schematic model for proposed TIE2 internalization pathways
Paper: TIE2 Associates with Caveolae and Regulates Caveolin-1 To Promote Their Nuclear Translocation. Mohammad B. Hossain, et al. Mol Cell Biol. 2017 Nov 1;37(21):e00142-17. PMC5640814, F6
Text mining of the figure suggests these Homo sapiens genes: ANGPT1, TM7SF2, TEK, IRF6, CLTA, CLTB, CLTC, CAVIN1, H1-0, H1-1, H1-2, H1-3, H1-4, H1-5, H1-6, H1-7, H1-8, H1-10, H2AB1, H2AJ, H2AZ2, H2AX, MACROH2A1, MACROH2A2, H2AZ1, H2AC1, H2AC6, H2AC7, H2AC12, H2AC14, H2AC21, H2AC20, H2AC25, H2BC1, H2BC3, H2BC5, H2BC9, H2BC11, H2BC12, H2BC13, H2BC14, H2BC15, H2BC17, H2BC18, H2BC19P, H2BC20P, H2BC21, H2BC26, H2BC12L, H2BW2, H2BW1, H3-4, H3-5, H4C7, ABL1, ATM

Caption: Schematic model for proposed TIE2 internalization pathways. Here we depict the model for TIE2 cellular trafficking. A previous internalization model of TIE2 upon Ang1 stimulus described the localization of TIE2 to clathrin-coated pits and degradation. Following ionizing radiation and subsequent Ang1 upregulation, TIE2 localizes to caveola structures and phosphorylates caveolin-1 at Tyr 14, regulating their nuclear trafficking. In the nucleus, TIE2 binds chromatin and DNA repair complexes, directly phosphorylating histone H4 at Tyr51, which is read by the ABL1 proto-oncogene. This pathway is involved in enhancing a nonhomologous end-joining mechanism resulting in radioresistance of cancer cells. The specific signals involved in the sorting of TIE2 toward clathrin-coated pits or caveola structures are not known. Shown are possible avenues for inhibition of the described process.
